Hayer2005_AMPAR_traff_model1 (BioModels MODEL9086518048) (part 6 of 7)

Publication: PMID 16110334

262. PKA_slash_PKA_minus_active_slash_PKA_sbo_10_sbc__1: AMPAR_memb_slash_A_B831_star_ [geometry_sbo_1_sbc_] + PKA_slash_PKA_minus_active [geometry] <=> PKA_slash_PKA_minus_active_slash_PKA_sbo_10_sbc__slash_PKA_sbo_10_sbc__cplx [geometry]
   rate = k1 * AMPAR_memb_slash_A_B831_star_ * PKA_slash_PKA_minus_active - k2 * PKA_slash_PKA_minus_active_slash_PKA_sbo_10_sbc__slash_PKA_sbo_10_sbc__cplx
   with k1 = 3.99989e-17 litre^2 10^-6 mole^-1 second^-1, k2 = 2.16e-15 litre second^-1
263. PKA_slash_PKA_minus_active_slash_PKA_sbo_10_sbc__2: PKA_slash_PKA_minus_active_slash_PKA_sbo_10_sbc__slash_PKA_sbo_10_sbc__cplx [geometry] => AMPAR_memb_slash_A_B831_star_845_star_ [geometry_sbo_1_sbc_] + PKA_slash_PKA_minus_active [geometry]
   rate = k3 * PKA_slash_PKA_minus_active_slash_PKA_sbo_10_sbc__slash_PKA_sbo_10_sbc__cplx
   with k3 = 5.4e-16 litre second^-1
264. PKA_slash_PKA_minus_active_slash_PKA_sbo_11_sbc__1: AMPAR_memb_slash_A_B831_star_ [geometry_sbo_1_sbc_] + PKA_slash_PKA_minus_active [geometry] <=> PKA_slash_PKA_minus_active_slash_PKA_sbo_11_sbc__slash_PKA_sbo_11_sbc__cplx [geometry]
   rate = k1 * AMPAR_memb_slash_A_B831_star_ * PKA_slash_PKA_minus_active - k2 * PKA_slash_PKA_minus_active_slash_PKA_sbo_11_sbc__slash_PKA_sbo_11_sbc__cplx
   with k1 = 3.99989e-17 litre^2 10^-6 mole^-1 second^-1, k2 = 2.16e-15 litre second^-1
265. PKA_slash_PKA_minus_active_slash_PKA_sbo_11_sbc__2: PKA_slash_PKA_minus_active_slash_PKA_sbo_11_sbc__slash_PKA_sbo_11_sbc__cplx [geometry] => AMPAR_memb_slash_A845_star__B831_star_ [geometry_sbo_1_sbc_] + PKA_slash_PKA_minus_active [geometry]
   rate = k3 * PKA_slash_PKA_minus_active_slash_PKA_sbo_11_sbc__slash_PKA_sbo_11_sbc__cplx
   with k3 = 5.4e-16 litre second^-1
266. PKA_slash_PKA_minus_active_slash_PKA_sbo_12_sbc__1: AMPAR_memb_slash_A831_star__B831_star_845_star_ [geometry_sbo_1_sbc_] + PKA_slash_PKA_minus_active [geometry] <=> PKA_slash_PKA_minus_active_slash_PKA_sbo_12_sbc__slash_PKA_sbo_12_sbc__cplx [geometry]
   rate = k1 * AMPAR_memb_slash_A831_star__B831_star_845_star_ * PKA_slash_PKA_minus_active - k2 * PKA_slash_PKA_minus_active_slash_PKA_sbo_12_sbc__slash_PKA_sbo_12_sbc__cplx
   with k1 = 3.99989e-17 litre^2 10^-6 mole^-1 second^-1, k2 = 2.16e-15 litre second^-1
267. PKA_slash_PKA_minus_active_slash_PKA_sbo_12_sbc__2: PKA_slash_PKA_minus_active_slash_PKA_sbo_12_sbc__slash_PKA_sbo_12_sbc__cplx [geometry] => AMPAR_memb_slash_A835_star_845_star__B835_star_845_star_ [geometry_sbo_1_sbc_] + PKA_slash_PKA_minus_active [geometry]
   rate = k3 * PKA_slash_PKA_minus_active_slash_PKA_sbo_12_sbc__slash_PKA_sbo_12_sbc__cplx
   with k3 = 5.4e-16 litre second^-1
268. PKA_slash_PKA_minus_active_slash_PKA_sbo_13_sbc__1: AMPAR_memb_slash_A831_star_845_star__B831_star_ [geometry_sbo_1_sbc_] + PKA_slash_PKA_minus_active [geometry] <=> PKA_slash_PKA_minus_active_slash_PKA_sbo_13_sbc__slash_PKA_sbo_13_sbc__cplx [geometry]
   rate = k1 * AMPAR_memb_slash_A831_star_845_star__B831_star_ * PKA_slash_PKA_minus_active - k2 * PKA_slash_PKA_minus_active_slash_PKA_sbo_13_sbc__slash_PKA_sbo_13_sbc__cplx
   with k1 = 3.99989e-17 litre^2 10^-6 mole^-1 second^-1, k2 = 2.16e-15 litre second^-1
269. PKA_slash_PKA_minus_active_slash_PKA_sbo_13_sbc__2: PKA_slash_PKA_minus_active_slash_PKA_sbo_13_sbc__slash_PKA_sbo_13_sbc__cplx [geometry] => AMPAR_memb_slash_A835_star_845_star__B835_star_845_star_ [geometry_sbo_1_sbc_] + PKA_slash_PKA_minus_active [geometry]
   rate = k3 * PKA_slash_PKA_minus_active_slash_PKA_sbo_13_sbc__slash_PKA_sbo_13_sbc__cplx
   with k3 = 5.4e-16 litre second^-1
270. PKA_slash_PKA_minus_active_slash_PKA_sbo_14_sbc__1: AMPAR_memb_slash_A831_star__B831_star_ [geometry_sbo_1_sbc_] + PKA_slash_PKA_minus_active [geometry] <=> PKA_slash_PKA_minus_active_slash_PKA_sbo_14_sbc__slash_PKA_sbo_14_sbc__cplx [geometry]
   rate = k1 * AMPAR_memb_slash_A831_star__B831_star_ * PKA_slash_PKA_minus_active - k2 * PKA_slash_PKA_minus_active_slash_PKA_sbo_14_sbc__slash_PKA_sbo_14_sbc__cplx
   with k1 = 3.99989e-17 litre^2 10^-6 mole^-1 second^-1, k2 = 2.16e-15 litre second^-1
271. PKA_slash_PKA_minus_active_slash_PKA_sbo_14_sbc__2: PKA_slash_PKA_minus_active_slash_PKA_sbo_14_sbc__slash_PKA_sbo_14_sbc__cplx [geometry] => AMPAR_memb_slash_A831_star__B831_star_845_star_ [geometry_sbo_1_sbc_] + PKA_slash_PKA_minus_active [geometry]
   rate = k3 * PKA_slash_PKA_minus_active_slash_PKA_sbo_14_sbc__slash_PKA_sbo_14_sbc__cplx
   with k3 = 5.4e-16 litre second^-1
272. PKA_slash_PKA_minus_active_slash_PKA_sbo_15_sbc__1: AMPAR_memb_slash_A831_star__B831_star_ [geometry_sbo_1_sbc_] + PKA_slash_PKA_minus_active [geometry] <=> PKA_slash_PKA_minus_active_slash_PKA_sbo_15_sbc__slash_PKA_sbo_15_sbc__cplx [geometry]
   rate = k1 * AMPAR_memb_slash_A831_star__B831_star_ * PKA_slash_PKA_minus_active - k2 * PKA_slash_PKA_minus_active_slash_PKA_sbo_15_sbc__slash_PKA_sbo_15_sbc__cplx
   with k1 = 3.99989e-17 litre^2 10^-6 mole^-1 second^-1, k2 = 2.16e-15 litre second^-1
273. PKA_slash_PKA_minus_active_slash_PKA_sbo_15_sbc__2: PKA_slash_PKA_minus_active_slash_PKA_sbo_15_sbc__slash_PKA_sbo_15_sbc__cplx [geometry] => AMPAR_memb_slash_A831_star_845_star__B831_star_ [geometry_sbo_1_sbc_] + PKA_slash_PKA_minus_active [geometry]
   rate = k3 * PKA_slash_PKA_minus_active_slash_PKA_sbo_15_sbc__slash_PKA_sbo_15_sbc__cplx
   with k3 = 5.4e-16 litre second^-1
274. AC_slash_AC1_minus_CaM_slash_kenz: AC_slash_ATP [geometry] => AC_slash_cAMP [geometry]
   modifier: AC_slash_AC1_minus_CaM [geometry] (raises the rate)
   rate = kcat * AC_slash_AC1_minus_CaM * AC_slash_ATP / (Km + AC_slash_ATP)
   with kcat = 4.05e-16 litre second^-1, Km = 299.998 litre^-1 10^-6 mole
   17 Feb 2005 Halved Vmax as the amount of enzyme has been doubled to get an integer value in the spine. 18 Feb 2005. Updated Km from BRENDA: EC No 4.6.1.1 Rat Km: 0.95 mM Turnover 12/sec. Human Km: 0.3 mM 12 umol/min/mg for mammalia, turnover is 12/sec See PMID 8663304 by Dessauer and Gilman JBC 271 1996 Unfortunately turnover range is from 34 down to 0.1 in different studies, according to BRENDA.
275. AC_slash_AC2_star__slash_kenz: AC_slash_ATP [geometry] => AC_slash_cAMP [geometry]
   modifier: AC_slash_AC2_star_ [geometry] (raises the rate)
   rate = kcat * AC_slash_AC2_star_ * AC_slash_ATP / (Km + AC_slash_ATP)
   with kcat = 1.8e-16 litre second^-1, Km = 300.002 litre^-1 10^-6 mole
   Reduced Km to match expt data for basal activation of AC2 by PKC. Now k1 = 2.9e-6, k2 = 72, k3 = 18 18 Feb: Raised Km to 300 based on BRENDA data. Unlikely to make much difference, given the vast amount of ATP.
276. AC_slash_cAMP_minus_PDE_slash_PDE_1: AC_slash_cAMP [geometry] + AC_slash_cAMP_minus_PDE [geometry] <=> AC_slash_cAMP_minus_PDE_slash_PDE_slash_PDE_cplx [geometry]
   rate = k1 * AC_slash_cAMP * AC_slash_cAMP_minus_PDE - k2 * AC_slash_cAMP_minus_PDE_slash_PDE_slash_PDE_cplx
   with k1 = 2.26802e-16 litre^2 10^-6 mole^-1 second^-1, k2 = 3.6e-15 litre second^-1
   Best rates are from Conti et al Biochem 34 7979-7987 1995. Though these are for the Sertoli cell form, it looks like they carry nicely into alternatively spliced brain form. See Sette et al JBC 269:28 18271-18274 Km ~2 uM, Vmax est ~ 10 umol/min/mg for pure form. Brain protein is 93 kD but this was 67. So k3 ~10, k2 ~40, k1 ~4.2e-6
277. AC_slash_cAMP_minus_PDE_slash_PDE_2: AC_slash_cAMP_minus_PDE_slash_PDE_slash_PDE_cplx [geometry] => AC_slash_AMP [geometry] + AC_slash_cAMP_minus_PDE [geometry]
   rate = k3 * AC_slash_cAMP_minus_PDE_slash_PDE_slash_PDE_cplx
   with k3 = 9e-16 litre second^-1
278. AC_slash_cAMP_minus_PDE_star__slash_PDE_star__1: AC_slash_cAMP [geometry] + AC_slash_cAMP_minus_PDE_star_ [geometry] <=> AC_slash_cAMP_minus_PDE_star__slash_PDE_star__slash_PDE_star__cplx [geometry]
   rate = k1 * AC_slash_cAMP * AC_slash_cAMP_minus_PDE_star_ - k2 * AC_slash_cAMP_minus_PDE_star__slash_PDE_star__slash_PDE_star__cplx
   with k1 = 4.53598e-16 litre^2 10^-6 mole^-1 second^-1, k2 = 7.2e-15 litre second^-1
   This form has about twice the activity of the unphosphorylated form. See Sette et al JBC 269:28 18271-18274 1994. We\'ll ignore cGMP effects for now.
279. AC_slash_cAMP_minus_PDE_star__slash_PDE_star__2: AC_slash_cAMP_minus_PDE_star__slash_PDE_star__slash_PDE_star__cplx [geometry] => AC_slash_AMP [geometry] + AC_slash_cAMP_minus_PDE_star_ [geometry]
   rate = k3 * AC_slash_cAMP_minus_PDE_star__slash_PDE_star__slash_PDE_star__cplx
   with k3 = 1.8e-15 litre second^-1
280. AC_slash_PDE1_slash_PDE1_1: AC_slash_cAMP [geometry] + AC_slash_PDE1 [geometry] <=> AC_slash_PDE1_slash_PDE1_slash_PDE1_cplx [geometry]
   rate = k1 * AC_slash_cAMP * AC_slash_PDE1 - k2 * AC_slash_PDE1_slash_PDE1_slash_PDE1_cplx
   with k1 = 1.89001e-17 litre^2 10^-6 mole^-1 second^-1, k2 = 6.003e-16 litre second^-1
   Rate is 1/6 of the CaM stim form. We\'ll just reduce all lf k1, k2, k3 so that the Vmax goes down 1/6.
281. AC_slash_PDE1_slash_PDE1_2: AC_slash_PDE1_slash_PDE1_slash_PDE1_cplx [geometry] => AC_slash_AMP [geometry] + AC_slash_PDE1 [geometry]
   rate = k3 * AC_slash_PDE1_slash_PDE1_slash_PDE1_cplx
   with k3 = 1.5003e-16 litre second^-1
282. AC_slash_CaM_dot_PDE1_slash_CaM_dot_PDE1_1: AC_slash_cAMP [geometry] + AC_slash_CaM_dot_PDE1 [geometry] <=> AC_slash_CaM_dot_PDE1_slash_CaM_dot_PDE1_slash_CaM_dot_PDE1_cplx [geometry]
   rate = k1 * AC_slash_cAMP * AC_slash_CaM_dot_PDE1 - k2 * AC_slash_CaM_dot_PDE1_slash_CaM_dot_PDE1_slash_CaM_dot_PDE1_cplx
   with k1 = 1.13398e-16 litre^2 10^-6 mole^-1 second^-1, k2 = 3.6e-15 litre second^-1
   Max activity ~10umol/min/mg in presence of lots of CaM. Affinity is low, 40 uM. k3 = 10, k2 = 40, k1 = (50/40) / 6e5.
283. AC_slash_CaM_dot_PDE1_slash_CaM_dot_PDE1_2: AC_slash_CaM_dot_PDE1_slash_CaM_dot_PDE1_slash_CaM_dot_PDE1_cplx [geometry] => AC_slash_AMP [geometry] + AC_slash_CaM_dot_PDE1 [geometry]
   rate = k3 * AC_slash_CaM_dot_PDE1_slash_CaM_dot_PDE1_slash_CaM_dot_PDE1_cplx
   with k3 = 9e-16 litre second^-1
284. PP1_PSD_slash_PP1_minus_active_PSD_slash_Deph_minus_thr286_1: CaMKII_slash_CaMKII_minus_thr286_minus_CaM_minus_PSD [geometry_sbo_1_sbc_] + PP1_PSD_slash_PP1_minus_active_PSD [geometry_sbo_1_sbc_] <=> PP1_PSD_slash_PP1_minus_active_PSD_slash_Deph_minus_thr286_slash_Deph_minus_thr286_cplx [geometry_sbo_1_sbc_]
   rate = k1 * CaMKII_slash_CaMKII_minus_thr286_minus_CaM_minus_PSD * PP1_PSD_slash_PP1_minus_active_PSD - k2 * PP1_PSD_slash_PP1_minus_active_PSD_slash_Deph_minus_thr286_slash_Deph_minus_thr286_cplx
   with k1 = 6.2502e-17 litre^2 10^-6 mole^-1 second^-1, k2 = 1e-16 litre second^-1
285. PP1_PSD_slash_PP1_minus_active_PSD_slash_Deph_minus_thr286_2: PP1_PSD_slash_PP1_minus_active_PSD_slash_Deph_minus_thr286_slash_Deph_minus_thr286_cplx [geometry_sbo_1_sbc_] => CaMKII_slash_CaMKII_minus_CaM_minus_PSD [geometry_sbo_1_sbc_] + PP1_PSD_slash_PP1_minus_active_PSD [geometry_sbo_1_sbc_]
   rate = k3 * PP1_PSD_slash_PP1_minus_active_PSD_slash_Deph_minus_thr286_slash_Deph_minus_thr286_cplx
   with k3 = 2.5e-17 litre second^-1
286. PP1_PSD_slash_PP1_minus_active_PSD_slash_Deph_minus_thr286b_1: CaMKII_slash_CaMKII_minus_thr286_minus_PSD [geometry_sbo_1_sbc_] + PP1_PSD_slash_PP1_minus_active_PSD [geometry_sbo_1_sbc_] <=> PP1_PSD_slash_PP1_minus_active_PSD_slash_Deph_minus_thr286b_slash_Deph_minus_thr286b_cplx [geometry_sbo_1_sbc_]
   rate = k1 * CaMKII_slash_CaMKII_minus_thr286_minus_PSD * PP1_PSD_slash_PP1_minus_active_PSD - k2 * PP1_PSD_slash_PP1_minus_active_PSD_slash_Deph_minus_thr286b_slash_Deph_minus_thr286b_cplx
   with k1 = 6.2502e-17 litre^2 10^-6 mole^-1 second^-1, k2 = 1e-16 litre second^-1
287. PP1_PSD_slash_PP1_minus_active_PSD_slash_Deph_minus_thr286b_2: PP1_PSD_slash_PP1_minus_active_PSD_slash_Deph_minus_thr286b_slash_Deph_minus_thr286b_cplx [geometry_sbo_1_sbc_] => CaMKII_slash_CaMKII_minus_PSD [geometry_sbo_1_sbc_] + PP1_PSD_slash_PP1_minus_active_PSD [geometry_sbo_1_sbc_]
   rate = k3 * PP1_PSD_slash_PP1_minus_active_PSD_slash_Deph_minus_thr286b_slash_Deph_minus_thr286b_cplx
   with k3 = 2.5e-17 litre second^-1
288. PP1_PSD_slash_PP1_minus_active_PSD_slash_Deph_minus_thr305_1: CaMKII_slash_CaMKII_star__star__star__minus_PSD [geometry_sbo_1_sbc_] + PP1_PSD_slash_PP1_minus_active_PSD [geometry_sbo_1_sbc_] <=> PP1_PSD_slash_PP1_minus_active_PSD_slash_Deph_minus_thr305_slash_Deph_minus_thr305_cplx [geometry_sbo_1_sbc_]
   rate = k1 * CaMKII_slash_CaMKII_star__star__star__minus_PSD * PP1_PSD_slash_PP1_minus_active_PSD - k2 * PP1_PSD_slash_PP1_minus_active_PSD_slash_Deph_minus_thr305_slash_Deph_minus_thr305_cplx
   with k1 = 2.45142e-17 litre^2 10^-6 mole^-1 second^-1, k2 = 1e-16 litre second^-1
289. PP1_PSD_slash_PP1_minus_active_PSD_slash_Deph_minus_thr305_2: PP1_PSD_slash_PP1_minus_active_PSD_slash_Deph_minus_thr305_slash_Deph_minus_thr305_cplx [geometry_sbo_1_sbc_] => CaMKII_slash_CaMKII_minus_thr286_minus_PSD [geometry_sbo_1_sbc_] + PP1_PSD_slash_PP1_minus_active_PSD [geometry_sbo_1_sbc_]
   rate = k3 * PP1_PSD_slash_PP1_minus_active_PSD_slash_Deph_minus_thr305_slash_Deph_minus_thr305_cplx
   with k3 = 2.5e-17 litre second^-1
290. PP1_PSD_slash_PP1_minus_active_PSD_slash_Deph_minus_thr286c_1: CaMKII_slash_CaMKII_star__star__star__minus_PSD [geometry_sbo_1_sbc_] + PP1_PSD_slash_PP1_minus_active_PSD [geometry_sbo_1_sbc_] <=> PP1_PSD_slash_PP1_minus_active_PSD_slash_Deph_minus_thr286c_slash_Deph_minus_thr286c_cplx [geometry_sbo_1_sbc_]
   rate = k1 * CaMKII_slash_CaMKII_star__star__star__minus_PSD * PP1_PSD_slash_PP1_minus_active_PSD - k2 * PP1_PSD_slash_PP1_minus_active_PSD_slash_Deph_minus_thr286c_slash_Deph_minus_thr286c_cplx
   with k1 = 6.2502e-17 litre^2 10^-6 mole^-1 second^-1, k2 = 1e-16 litre second^-1
291. PP1_PSD_slash_PP1_minus_active_PSD_slash_Deph_minus_thr286c_2: PP1_PSD_slash_PP1_minus_active_PSD_slash_Deph_minus_thr286c_slash_Deph_minus_thr286c_cplx [geometry_sbo_1_sbc_] => CaMKII_slash_CaMKII_minus_thr305_minus_PSD [geometry_sbo_1_sbc_] + PP1_PSD_slash_PP1_minus_active_PSD [geometry_sbo_1_sbc_]
   rate = k3 * PP1_PSD_slash_PP1_minus_active_PSD_slash_Deph_minus_thr286c_slash_Deph_minus_thr286c_cplx
   with k3 = 2.5e-17 litre second^-1
292. PP1_PSD_slash_PP1_minus_active_PSD_slash_PP1_1: AMPAR_memb_slash_A845_star__B845_star_ [geometry_sbo_1_sbc_] + PP1_PSD_slash_PP1_minus_active_PSD [geometry_sbo_1_sbc_] <=> PP1_PSD_slash_PP1_minus_active_PSD_slash_PP1_slash_PP1_cplx [geometry_sbo_1_sbc_]
   rate = k1 * AMPAR_memb_slash_A845_star__B845_star_ * PP1_PSD_slash_PP1_minus_active_PSD - k2 * PP1_PSD_slash_PP1_minus_active_PSD_slash_PP1_slash_PP1_cplx
   with k1 = 8.7498e-18 litre^2 10^-6 mole^-1 second^-1, k2 = 6.8e-18 litre second^-1
293. PP1_PSD_slash_PP1_minus_active_PSD_slash_PP1_2: PP1_PSD_slash_PP1_minus_active_PSD_slash_PP1_slash_PP1_cplx [geometry_sbo_1_sbc_] => AMPAR_memb_slash_A_B845_star_ [geometry_sbo_1_sbc_] + PP1_PSD_slash_PP1_minus_active_PSD [geometry_sbo_1_sbc_]
   rate = k3 * PP1_PSD_slash_PP1_minus_active_PSD_slash_PP1_slash_PP1_cplx
   with k3 = 1.7e-18 litre second^-1
294. PP1_PSD_slash_PP1_minus_active_PSD_slash_PP1_sbo_1_sbc__1: AMPAR_memb_slash_A845_star__B845_star_ [geometry_sbo_1_sbc_] + PP1_PSD_slash_PP1_minus_active_PSD [geometry_sbo_1_sbc_] <=> PP1_PSD_slash_PP1_minus_active_PSD_slash_PP1_sbo_1_sbc__slash_PP1_sbo_1_sbc__cplx [geometry_sbo_1_sbc_]
   rate = k1 * AMPAR_memb_slash_A845_star__B845_star_ * PP1_PSD_slash_PP1_minus_active_PSD - k2 * PP1_PSD_slash_PP1_minus_active_PSD_slash_PP1_sbo_1_sbc__slash_PP1_sbo_1_sbc__cplx
   with k1 = 8.7498e-18 litre^2 10^-6 mole^-1 second^-1, k2 = 6.8e-18 litre second^-1
295. PP1_PSD_slash_PP1_minus_active_PSD_slash_PP1_sbo_1_sbc__2: PP1_PSD_slash_PP1_minus_active_PSD_slash_PP1_sbo_1_sbc__slash_PP1_sbo_1_sbc__cplx [geometry_sbo_1_sbc_] => AMPAR_memb_slash_A845_star__B [geometry_sbo_1_sbc_] + PP1_PSD_slash_PP1_minus_active_PSD [geometry_sbo_1_sbc_]
   rate = k3 * PP1_PSD_slash_PP1_minus_active_PSD_slash_PP1_sbo_1_sbc__slash_PP1_sbo_1_sbc__cplx
   with k3 = 1.7e-18 litre second^-1
296. PP1_PSD_slash_PP1_minus_active_PSD_slash_PP1_sbo_2_sbc__1: AMPAR_memb_slash_A845_star__B [geometry_sbo_1_sbc_] + PP1_PSD_slash_PP1_minus_active_PSD [geometry_sbo_1_sbc_] <=> PP1_PSD_slash_PP1_minus_active_PSD_slash_PP1_sbo_2_sbc__slash_PP1_sbo_2_sbc__cplx [geometry_sbo_1_sbc_]
   rate = k1 * AMPAR_memb_slash_A845_star__B * PP1_PSD_slash_PP1_minus_active_PSD - k2 * PP1_PSD_slash_PP1_minus_active_PSD_slash_PP1_sbo_2_sbc__slash_PP1_sbo_2_sbc__cplx
   with k1 = 8.7498e-18 litre^2 10^-6 mole^-1 second^-1, k2 = 6.8e-18 litre second^-1
297. PP1_PSD_slash_PP1_minus_active_PSD_slash_PP1_sbo_2_sbc__2: PP1_PSD_slash_PP1_minus_active_PSD_slash_PP1_sbo_2_sbc__slash_PP1_sbo_2_sbc__cplx [geometry_sbo_1_sbc_] => AMPAR_memb_slash_A_B [geometry_sbo_1_sbc_] + PP1_PSD_slash_PP1_minus_active_PSD [geometry_sbo_1_sbc_]
   rate = k3 * PP1_PSD_slash_PP1_minus_active_PSD_slash_PP1_sbo_2_sbc__slash_PP1_sbo_2_sbc__cplx
   with k3 = 1.7e-18 litre second^-1
298. PP1_PSD_slash_PP1_minus_active_PSD_slash_PP1_sbo_3_sbc__1: AMPAR_memb_slash_A_B845_star_ [geometry_sbo_1_sbc_] + PP1_PSD_slash_PP1_minus_active_PSD [geometry_sbo_1_sbc_] <=> PP1_PSD_slash_PP1_minus_active_PSD_slash_PP1_sbo_3_sbc__slash_PP1_sbo_3_sbc__cplx [geometry_sbo_1_sbc_]
   rate = k1 * AMPAR_memb_slash_A_B845_star_ * PP1_PSD_slash_PP1_minus_active_PSD - k2 * PP1_PSD_slash_PP1_minus_active_PSD_slash_PP1_sbo_3_sbc__slash_PP1_sbo_3_sbc__cplx
   with k1 = 8.7498e-18 litre^2 10^-6 mole^-1 second^-1, k2 = 6.8e-18 litre second^-1
299. PP1_PSD_slash_PP1_minus_active_PSD_slash_PP1_sbo_3_sbc__2: PP1_PSD_slash_PP1_minus_active_PSD_slash_PP1_sbo_3_sbc__slash_PP1_sbo_3_sbc__cplx [geometry_sbo_1_sbc_] => AMPAR_memb_slash_A_B [geometry_sbo_1_sbc_] + PP1_PSD_slash_PP1_minus_active_PSD [geometry_sbo_1_sbc_]
   rate = k3 * PP1_PSD_slash_PP1_minus_active_PSD_slash_PP1_sbo_3_sbc__slash_PP1_sbo_3_sbc__cplx
   with k3 = 1.7e-18 litre second^-1
300. PP1_PSD_slash_PP1_minus_active_PSD_slash_PP1_sbo_4_sbc__1: AMPAR_memb_slash_A831_star_845_star__B845_star_ [geometry_sbo_1_sbc_] + PP1_PSD_slash_PP1_minus_active_PSD [geometry_sbo_1_sbc_] <=> PP1_PSD_slash_PP1_minus_active_PSD_slash_PP1_sbo_4_sbc__slash_PP1_sbo_4_sbc__cplx [geometry_sbo_1_sbc_]
   rate = k1 * AMPAR_memb_slash_A831_star_845_star__B845_star_ * PP1_PSD_slash_PP1_minus_active_PSD - k2 * PP1_PSD_slash_PP1_minus_active_PSD_slash_PP1_sbo_4_sbc__slash_PP1_sbo_4_sbc__cplx
   with k1 = 8.7498e-18 litre^2 10^-6 mole^-1 second^-1, k2 = 6.8e-18 litre second^-1
301. PP1_PSD_slash_PP1_minus_active_PSD_slash_PP1_sbo_4_sbc__2: PP1_PSD_slash_PP1_minus_active_PSD_slash_PP1_sbo_4_sbc__slash_PP1_sbo_4_sbc__cplx [geometry_sbo_1_sbc_] => AMPAR_memb_slash_A831_star__B845_star_ [geometry_sbo_1_sbc_] + PP1_PSD_slash_PP1_minus_active_PSD [geometry_sbo_1_sbc_]
   rate = k3 * PP1_PSD_slash_PP1_minus_active_PSD_slash_PP1_sbo_4_sbc__slash_PP1_sbo_4_sbc__cplx
   with k3 = 1.7e-18 litre second^-1
302. PP1_PSD_slash_PP1_minus_active_PSD_slash_PP1_sbo_5_sbc__1: AMPAR_memb_slash_A831_star_845_star__B845_star_ [geometry_sbo_1_sbc_] + PP1_PSD_slash_PP1_minus_active_PSD [geometry_sbo_1_sbc_] <=> PP1_PSD_slash_PP1_minus_active_PSD_slash_PP1_sbo_5_sbc__slash_PP1_sbo_5_sbc__cplx [geometry_sbo_1_sbc_]
   rate = k1 * AMPAR_memb_slash_A831_star_845_star__B845_star_ * PP1_PSD_slash_PP1_minus_active_PSD - k2 * PP1_PSD_slash_PP1_minus_active_PSD_slash_PP1_sbo_5_sbc__slash_PP1_sbo_5_sbc__cplx
   with k1 = 8.7498e-18 litre^2 10^-6 mole^-1 second^-1, k2 = 6.8e-18 litre second^-1
303. PP1_PSD_slash_PP1_minus_active_PSD_slash_PP1_sbo_5_sbc__2: PP1_PSD_slash_PP1_minus_active_PSD_slash_PP1_sbo_5_sbc__slash_PP1_sbo_5_sbc__cplx [geometry_sbo_1_sbc_] => AMPAR_memb_slash_A831_star_845_star__B [geometry_sbo_1_sbc_] + PP1_PSD_slash_PP1_minus_active_PSD [geometry_sbo_1_sbc_]
   rate = k3 * PP1_PSD_slash_PP1_minus_active_PSD_slash_PP1_sbo_5_sbc__slash_PP1_sbo_5_sbc__cplx
   with k3 = 1.7e-18 litre second^-1
304. PP1_PSD_slash_PP1_minus_active_PSD_slash_PP1_sbo_6_sbc__1: AMPAR_memb_slash_A831_star__B845_star_ [geometry_sbo_1_sbc_] + PP1_PSD_slash_PP1_minus_active_PSD [geometry_sbo_1_sbc_] <=> PP1_PSD_slash_PP1_minus_active_PSD_slash_PP1_sbo_6_sbc__slash_PP1_sbo_6_sbc__cplx [geometry_sbo_1_sbc_]
   rate = k1 * AMPAR_memb_slash_A831_star__B845_star_ * PP1_PSD_slash_PP1_minus_active_PSD - k2 * PP1_PSD_slash_PP1_minus_active_PSD_slash_PP1_sbo_6_sbc__slash_PP1_sbo_6_sbc__cplx
   with k1 = 8.7498e-18 litre^2 10^-6 mole^-1 second^-1, k2 = 6.8e-18 litre second^-1
305. PP1_PSD_slash_PP1_minus_active_PSD_slash_PP1_sbo_6_sbc__2: PP1_PSD_slash_PP1_minus_active_PSD_slash_PP1_sbo_6_sbc__slash_PP1_sbo_6_sbc__cplx [geometry_sbo_1_sbc_] => AMPAR_memb_slash_A831_star__B [geometry_sbo_1_sbc_] + PP1_PSD_slash_PP1_minus_active_PSD [geometry_sbo_1_sbc_]
   rate = k3 * PP1_PSD_slash_PP1_minus_active_PSD_slash_PP1_sbo_6_sbc__slash_PP1_sbo_6_sbc__cplx
   with k3 = 1.7e-18 litre second^-1
306. PP1_PSD_slash_PP1_minus_active_PSD_slash_PP1_sbo_7_sbc__1: AMPAR_memb_slash_A831_star_845_star__B [geometry_sbo_1_sbc_] + PP1_PSD_slash_PP1_minus_active_PSD [geometry_sbo_1_sbc_] <=> PP1_PSD_slash_PP1_minus_active_PSD_slash_PP1_sbo_7_sbc__slash_PP1_sbo_7_sbc__cplx [geometry_sbo_1_sbc_]
   rate = k1 * AMPAR_memb_slash_A831_star_845_star__B * PP1_PSD_slash_PP1_minus_active_PSD - k2 * PP1_PSD_slash_PP1_minus_active_PSD_slash_PP1_sbo_7_sbc__slash_PP1_sbo_7_sbc__cplx
   with k1 = 8.7498e-18 litre^2 10^-6 mole^-1 second^-1, k2 = 6.8e-18 litre second^-1
307. PP1_PSD_slash_PP1_minus_active_PSD_slash_PP1_sbo_7_sbc__2: PP1_PSD_slash_PP1_minus_active_PSD_slash_PP1_sbo_7_sbc__slash_PP1_sbo_7_sbc__cplx [geometry_sbo_1_sbc_] => AMPAR_memb_slash_A831_star__B [geometry_sbo_1_sbc_] + PP1_PSD_slash_PP1_minus_active_PSD [geometry_sbo_1_sbc_]
   rate = k3 * PP1_PSD_slash_PP1_minus_active_PSD_slash_PP1_sbo_7_sbc__slash_PP1_sbo_7_sbc__cplx
   with k3 = 1.7e-18 litre second^-1
308. PP1_PSD_slash_PP1_minus_active_PSD_slash_PP1_sbo_8_sbc__1: AMPAR_memb_slash_A831_star_845_star__B845_star_ [geometry_sbo_1_sbc_] + PP1_PSD_slash_PP1_minus_active_PSD [geometry_sbo_1_sbc_] <=> PP1_PSD_slash_PP1_minus_active_PSD_slash_PP1_sbo_8_sbc__slash_PP1_sbo_8_sbc__cplx [geometry_sbo_1_sbc_]
   rate = k1 * AMPAR_memb_slash_A831_star_845_star__B845_star_ * PP1_PSD_slash_PP1_minus_active_PSD - k2 * PP1_PSD_slash_PP1_minus_active_PSD_slash_PP1_sbo_8_sbc__slash_PP1_sbo_8_sbc__cplx
   with k1 = 8.7498e-18 litre^2 10^-6 mole^-1 second^-1, k2 = 1.4e-17 litre second^-1
309. PP1_PSD_slash_PP1_minus_active_PSD_slash_PP1_sbo_8_sbc__2: PP1_PSD_slash_PP1_minus_active_PSD_slash_PP1_sbo_8_sbc__slash_PP1_sbo_8_sbc__cplx [geometry_sbo_1_sbc_] => AMPAR_memb_slash_A845_star__B845_star_ [geometry_sbo_1_sbc_] + PP1_PSD_slash_PP1_minus_active_PSD [geometry_sbo_1_sbc_]
   rate = k3 * PP1_PSD_slash_PP1_minus_active_PSD_slash_PP1_sbo_8_sbc__slash_PP1_sbo_8_sbc__cplx
   with k3 = 3.5e-18 litre second^-1
310. PP1_PSD_slash_PP1_minus_active_PSD_slash_PP1_sbo_9_sbc__1: AMPAR_memb_slash_A831_star__B845_star_ [geometry_sbo_1_sbc_] + PP1_PSD_slash_PP1_minus_active_PSD [geometry_sbo_1_sbc_] <=> PP1_PSD_slash_PP1_minus_active_PSD_slash_PP1_sbo_9_sbc__slash_PP1_sbo_9_sbc__cplx [geometry_sbo_1_sbc_]
   rate = k1 * AMPAR_memb_slash_A831_star__B845_star_ * PP1_PSD_slash_PP1_minus_active_PSD - k2 * PP1_PSD_slash_PP1_minus_active_PSD_slash_PP1_sbo_9_sbc__slash_PP1_sbo_9_sbc__cplx
   with k1 = 8.7498e-18 litre^2 10^-6 mole^-1 second^-1, k2 = 1.4e-17 litre second^-1
311. PP1_PSD_slash_PP1_minus_active_PSD_slash_PP1_sbo_9_sbc__2: PP1_PSD_slash_PP1_minus_active_PSD_slash_PP1_sbo_9_sbc__slash_PP1_sbo_9_sbc__cplx [geometry_sbo_1_sbc_] => AMPAR_memb_slash_A_B845_star_ [geometry_sbo_1_sbc_] + PP1_PSD_slash_PP1_minus_active_PSD [geometry_sbo_1_sbc_]
   rate = k3 * PP1_PSD_slash_PP1_minus_active_PSD_slash_PP1_sbo_9_sbc__slash_PP1_sbo_9_sbc__cplx
   with k3 = 3.5e-18 litre second^-1
312. PP1_PSD_slash_PP1_minus_active_PSD_slash_PP1_sbo_10_sbc__1: AMPAR_memb_slash_A831_star_845_star__B [geometry_sbo_1_sbc_] + PP1_PSD_slash_PP1_minus_active_PSD [geometry_sbo_1_sbc_] <=> PP1_PSD_slash_PP1_minus_active_PSD_slash_PP1_sbo_10_sbc__slash_PP1_sbo_10_sbc__cplx [geometry_sbo_1_sbc_]
   rate = k1 * AMPAR_memb_slash_A831_star_845_star__B * PP1_PSD_slash_PP1_minus_active_PSD - k2 * PP1_PSD_slash_PP1_minus_active_PSD_slash_PP1_sbo_10_sbc__slash_PP1_sbo_10_sbc__cplx
   with k1 = 8.7498e-18 litre^2 10^-6 mole^-1 second^-1, k2 = 1.4e-17 litre second^-1
313. PP1_PSD_slash_PP1_minus_active_PSD_slash_PP1_sbo_10_sbc__2: PP1_PSD_slash_PP1_minus_active_PSD_slash_PP1_sbo_10_sbc__slash_PP1_sbo_10_sbc__cplx [geometry_sbo_1_sbc_] => AMPAR_memb_slash_A845_star__B [geometry_sbo_1_sbc_] + PP1_PSD_slash_PP1_minus_active_PSD [geometry_sbo_1_sbc_]
   rate = k3 * PP1_PSD_slash_PP1_minus_active_PSD_slash_PP1_sbo_10_sbc__slash_PP1_sbo_10_sbc__cplx
   with k3 = 3.5e-18 litre second^-1
314. PP1_PSD_slash_PP1_minus_active_PSD_slash_PP1_sbo_11_sbc__1: AMPAR_memb_slash_A831_star__B [geometry_sbo_1_sbc_] + PP1_PSD_slash_PP1_minus_active_PSD [geometry_sbo_1_sbc_] <=> PP1_PSD_slash_PP1_minus_active_PSD_slash_PP1_sbo_11_sbc__slash_PP1_sbo_11_sbc__cplx [geometry_sbo_1_sbc_]
   rate = k1 * AMPAR_memb_slash_A831_star__B * PP1_PSD_slash_PP1_minus_active_PSD - k2 * PP1_PSD_slash_PP1_minus_active_PSD_slash_PP1_sbo_11_sbc__slash_PP1_sbo_11_sbc__cplx
   with k1 = 8.7498e-18 litre^2 10^-6 mole^-1 second^-1, k2 = 1.4e-17 litre second^-1
315. PP1_PSD_slash_PP1_minus_active_PSD_slash_PP1_sbo_11_sbc__2: PP1_PSD_slash_PP1_minus_active_PSD_slash_PP1_sbo_11_sbc__slash_PP1_sbo_11_sbc__cplx [geometry_sbo_1_sbc_] => AMPAR_memb_slash_A_B [geometry_sbo_1_sbc_] + PP1_PSD_slash_PP1_minus_active_PSD [geometry_sbo_1_sbc_]
   rate = k3 * PP1_PSD_slash_PP1_minus_active_PSD_slash_PP1_sbo_11_sbc__slash_PP1_sbo_11_sbc__cplx
   with k3 = 3.5e-18 litre second^-1
316. PP1_PSD_slash_PP1_minus_active_PSD_slash_PP1_sbo_12_sbc__1: AMPAR_memb_slash_A845_star__B831_star_845_star_ [geometry_sbo_1_sbc_] + PP1_PSD_slash_PP1_minus_active_PSD [geometry_sbo_1_sbc_] <=> PP1_PSD_slash_PP1_minus_active_PSD_slash_PP1_sbo_12_sbc__slash_PP1_sbo_12_sbc__cplx [geometry_sbo_1_sbc_]
   rate = k1 * AMPAR_memb_slash_A845_star__B831_star_845_star_ * PP1_PSD_slash_PP1_minus_active_PSD - k2 * PP1_PSD_slash_PP1_minus_active_PSD_slash_PP1_sbo_12_sbc__slash_PP1_sbo_12_sbc__cplx
   with k1 = 8.7498e-18 litre^2 10^-6 mole^-1 second^-1, k2 = 6.8e-18 litre second^-1
317. PP1_PSD_slash_PP1_minus_active_PSD_slash_PP1_sbo_12_sbc__2: PP1_PSD_slash_PP1_minus_active_PSD_slash_PP1_sbo_12_sbc__slash_PP1_sbo_12_sbc__cplx [geometry_sbo_1_sbc_] => AMPAR_memb_slash_A_B831_star_845_star_ [geometry_sbo_1_sbc_] + PP1_PSD_slash_PP1_minus_active_PSD [geometry_sbo_1_sbc_]
   rate = k3 * PP1_PSD_slash_PP1_minus_active_PSD_slash_PP1_sbo_12_sbc__slash_PP1_sbo_12_sbc__cplx
   with k3 = 1.7e-18 litre second^-1
318. PP1_PSD_slash_PP1_minus_active_PSD_slash_PP1_sbo_13_sbc__1: AMPAR_memb_slash_A845_star__B831_star_845_star_ [geometry_sbo_1_sbc_] + PP1_PSD_slash_PP1_minus_active_PSD [geometry_sbo_1_sbc_] <=> PP1_PSD_slash_PP1_minus_active_PSD_slash_PP1_sbo_13_sbc__slash_PP1_sbo_13_sbc__cplx [geometry_sbo_1_sbc_]
   rate = k1 * AMPAR_memb_slash_A845_star__B831_star_845_star_ * PP1_PSD_slash_PP1_minus_active_PSD - k2 * PP1_PSD_slash_PP1_minus_active_PSD_slash_PP1_sbo_13_sbc__slash_PP1_sbo_13_sbc__cplx
   with k1 = 8.7498e-18 litre^2 10^-6 mole^-1 second^-1, k2 = 6.8e-18 litre second^-1
319. PP1_PSD_slash_PP1_minus_active_PSD_slash_PP1_sbo_13_sbc__2: PP1_PSD_slash_PP1_minus_active_PSD_slash_PP1_sbo_13_sbc__slash_PP1_sbo_13_sbc__cplx [geometry_sbo_1_sbc_] => AMPAR_memb_slash_A845_star__B831_star_ [geometry_sbo_1_sbc_] + PP1_PSD_slash_PP1_minus_active_PSD [geometry_sbo_1_sbc_]
   rate = k3 * PP1_PSD_slash_PP1_minus_active_PSD_slash_PP1_sbo_13_sbc__slash_PP1_sbo_13_sbc__cplx
   with k3 = 1.7e-18 litre second^-1
320. PP1_PSD_slash_PP1_minus_active_PSD_slash_PP1_sbo_14_sbc__1: AMPAR_memb_slash_A_B831_star_845_star_ [geometry_sbo_1_sbc_] + PP1_PSD_slash_PP1_minus_active_PSD [geometry_sbo_1_sbc_] <=> PP1_PSD_slash_PP1_minus_active_PSD_slash_PP1_sbo_14_sbc__slash_PP1_sbo_14_sbc__cplx [geometry_sbo_1_sbc_]
   rate = k1 * AMPAR_memb_slash_A_B831_star_845_star_ * PP1_PSD_slash_PP1_minus_active_PSD - k2 * PP1_PSD_slash_PP1_minus_active_PSD_slash_PP1_sbo_14_sbc__slash_PP1_sbo_14_sbc__cplx
   with k1 = 8.7498e-18 litre^2 10^-6 mole^-1 second^-1, k2 = 6.8e-18 litre second^-1
321. PP1_PSD_slash_PP1_minus_active_PSD_slash_PP1_sbo_14_sbc__2: PP1_PSD_slash_PP1_minus_active_PSD_slash_PP1_sbo_14_sbc__slash_PP1_sbo_14_sbc__cplx [geometry_sbo_1_sbc_] => AMPAR_memb_slash_A_B831_star_ [geometry_sbo_1_sbc_] + PP1_PSD_slash_PP1_minus_active_PSD [geometry_sbo_1_sbc_]
   rate = k3 * PP1_PSD_slash_PP1_minus_active_PSD_slash_PP1_sbo_14_sbc__slash_PP1_sbo_14_sbc__cplx
   with k3 = 1.7e-18 litre second^-1
322. PP1_PSD_slash_PP1_minus_active_PSD_slash_PP1_sbo_15_sbc__1: AMPAR_memb_slash_A845_star__B831_star_ [geometry_sbo_1_sbc_] + PP1_PSD_slash_PP1_minus_active_PSD [geometry_sbo_1_sbc_] <=> PP1_PSD_slash_PP1_minus_active_PSD_slash_PP1_sbo_15_sbc__slash_PP1_sbo_15_sbc__cplx [geometry_sbo_1_sbc_]
   rate = k1 * AMPAR_memb_slash_A845_star__B831_star_ * PP1_PSD_slash_PP1_minus_active_PSD - k2 * PP1_PSD_slash_PP1_minus_active_PSD_slash_PP1_sbo_15_sbc__slash_PP1_sbo_15_sbc__cplx
   with k1 = 8.7498e-18 litre^2 10^-6 mole^-1 second^-1, k2 = 6.8e-18 litre second^-1